A KEGG ortholog group

[Functional classification]
* KEGG Orthology (KO) > Brite Hierarchies > Protein families: genetic information processing > Ubiquitin system
* Enzymes > 2. Transferases > 2.3  Acyltransferases > 2.3.2  Aminoacyltransferases > 2.3.2.27  RING-type E3 ubiquitin transferase
* Ubiquitin system > Ubiquitin ligases (E3) > Single Ring-finger type E3 > TRIM/RBCC proteins

Name of this ortholog: tripartite motif-containing protein 58
KEGG ortholog K12027
Symbol: TRIM58
EC: 2.3.2.27

[Genes in model organisms]
* Homo sapiens (human): TRIM58
* Mus musculus (house mouse): Trim58
* Rattus norvegicus (rat): Trim58

[References]
* Meroni G and Diez-Roux G. TRIM/RBCC, a novel class of 'single protein RING finger' E3 ubiquitin ligases. Bioessays 27:1147-57 (2005) PMID:16237670
* Thom CS et al. Trim58 degrades Dynein and regulates terminal erythropoiesis. Dev Cell 30:688-700 (2014) PMID:25241935
